MNXR201385: reaction in the MetaNetX namespace

Reaction: o-quinone methide + (R)-5-methyl-tetronate = peniphenone D
Mass and charge balanced.
Compounds:
- o-quinone methide (MNXM1376294; chebi:188927), C10H10O3, charge 0, SMILES C=C1C(=O)C(C)=CC(C(C)=O)=C1O
- (R)-5-methyl-tetronate (MNXM1376297; chebi:188931), C5H5O3, charge -1, SMILES C[C@H]1OC(=O)C=C1[O-]
- peniphenone D (MNXM1376300; chebi:188935), C15H15O6, charge -1, SMILES CC(=O)C1=CC(C)=C(O)C(CC2=C([O-])[C@@H](C)OC2=O)=C1O

The same reaction in each source database:
- Rhea 70095: (R)-5-methyl-tetronate + o-quinone methide = peniphenone D
